Ortholog: tRNA-dihydrouridine synthase 1
KEGG ortholog K05542
Symbol: DUS1
EC: 1.3.1.88

Functional classification
KEGG Orthology (KO) > Brite Hierarchies > Protein families: genetic information processing > Transfer RNA biogenesis
Enzymes > 1. Oxidoreductases > 1.3  Acting on the CH-CH group of donors > 1.3.1  With NAD+ or NADP+ as acceptor > 1.3.1.88  tRNA-dihydrouridine16/17 synthase [NAD(P)+]
Transfer RNA biogenesis > Eukaryotic type > tRNA modification factors > Dihydorouridine synthases

Genes in model organisms
Homo sapiens (human): DUS1L
Mus musculus (house mouse): Dus1l
Drosophila melanogaster (fruit fly): Dus1
Caenorhabditis elegans (nematode): F36A2.2
Saccharomyces cerevisiae (budding yeast): DUS1
Arabidopsis thaliana (thale cress): AT5G67220
Rattus norvegicus (rat): Dus1l
Danio rerio (zebrafish): dus1l
Schizosaccharomyces pombe (fission yeast): dus1
Oryza sativa japonica (Japanese rice): 4342049

Cross-references
COG: COG0042
GO: 0017150

References
Xing F et al. The specificities of four yeast dihydrouridine synthases for cytoplasmic tRNAs. J Biol Chem 279:17850-60 (2004) doi:10.1074/jbc.M401221200
de Crecy-Lagard V. Identification of genes encoding tRNA modification enzymes by comparative genomics. Methods Enzymol 425:153-83 (2007) doi:10.1016/S0076-6879(07)25007-4
